# NACHT, LRR and PYD domains-containing protein 4
KEGG ortholog K22265
Symbol: NLRP4

Pathways
- Pathogenic Escherichia coli infection (map05130)

Functional classification
- KEGG Orthology (KO) > Brite Hierarchies > Protein families: genetic information processing > Membrane trafficking
- KEGG Orthology (KO) > Brite Hierarchies > Protein families: signaling and cellular processes > Pattern recognition receptors
- Membrane trafficking > Autophagy > Other autophagy associated proteins > Others
- Pattern recognition receptors > Cytoplasmic pattern recognition receptors > NOD-like receptors

Genes in model organisms
- Homo sapiens (human): NLRP4
- Mus musculus (house mouse): Nlrp4b, Nlrp4a, Nlrp4e, Nlrp4c, Nlrp4f
- Rattus norvegicus (rat): Nlrp4b, Nlrp4a, Nlrp4, Nlrp4f

References
- Tschopp J et al. NALPs: a novel protein family involved in inflammation. Nat Rev Mol Cell Biol 4:95-104 (2003) doi:10.1038/nrm1019
